Validation of the model’s phenotypic predictions
Genome‐scale metabolic modeling reveals key features of a minimal gene set. Jean‐Christophe Lachance, et al. Mol Syst Biol. 2021 Jul;17(7):e10099. PMC8290834, F6

Growth phenotype observed on CSY medium supplemented with different carbohydrates (1% final concentration) compared with iJL208 predictions. Growth observations and predictions were normalized by growth on sucrose. Discrepancies between experimental data and predictions are highlighted (red rectangle).The metabolic network reconstruction allowed the identification of potential candidates carrying promiscuous reactions (pink) responsible for maltose and mannose catabolism. 3D structures of candidates (Mfl499, Mfl120, and Mfl254; red) are superimposed to available structures in the Protein Data Bank (light blue) for which the suspected enzymatic activity is annotated. FATCAT P‐values are shown.The 173 genes where the transcriptomic and proteomic expression data (Exp) are consistent (see Appendix Fig ) are compared with flux state predictions generated by parsimonious flux‐balance analysis (Flux). True positives (TP) and true negatives (TN) correspond to genes where both predictions and observations are consistent, while false positives (FP) and false negatives (TN) where they are inconsistent. Genes considered expressed or with an active flux are represented in dark blue, and silent in light blue.Revised gene essentiality data (see Fig ) compared with essentiality predictions from iJL208. Essential and non‐essential protein‐coding genes are represented in green and red, respectively. TP, TN, FP, and TN are as in (C).The pentose phosphate pathway (PPP) of Mesoplasma florum along with ribose import. The transaldolase (TALA) reaction (pink) was missing in the network. Structural similarity between two 2‐deoxyribose‐phosphate aldolases (Mfl121, red in left box; Mfl639, red in right box) to a known transaldolase from the PDB (light blue) served as basis for the addition of this gene‐associated reaction in the model. The observed essentiality (Ess.) and expression (Exp.) of genes (see panels (C) and (D)) associated with each reaction of the PPP are indicated by green (essential or expressed) or red (non‐essential or non‐expressed) colored squares.
